Ligand: GJA1
Organism: Homo sapiens
Protein name: Gap junction alpha-1 protein

Receptors in cell-cell communication lists:
1. GJA1 (Gap junction alpha-1 protein): listed by CellChatDB v2, CellPhoneDB v5, NeuronChatDB; GAP signalling; cell-cell contact; Adhesion by GAP junction; gap-gap; Gap junction protein; PMID 32532966, 15094344
2. GJA5 (Gap junction alpha-5 protein): listed by CellChatDB v2, CellPhoneDB v5; GAP signalling; cell-cell contact; Adhesion by GAP junction; gap-gap; PMID 32532966, 15094344